# Homeodomain-interacting protein kinase 1 (gene HIPK1, UniProt Q86Z02, HMDBP01404, locus 1p13.2)

Organism: Homo sapiens
Type: enzyme
EC: 2.7.11.1
Location: Nucleus; Cytoplasm
General function: Involved in protein kinase activity
Specific function: May play a role as a corepressor for homeodomain transcription factors. Phosphorylates DAXX in response to stress, and mediates its translocation from the nucleus to the cytoplasm. May be involved in malignant squamous cell tumor formation
Domains: Pkinase (PF00069)

## Associated metabolites
Adenosine triphosphate; ADP; Tridecanoic acid; Myristic acid; Palmitic acid; Heptadecanoyl CoA; Stearic acid; Arachidonic acid; Arachidic acid; Heptadecanoic acid; Pentadecanoic acid

## Gene Ontology
Function: catalytic activity; protein serine/threonine kinase activity; protein kinase activity; atp binding; adenyl nucleotide binding; binding; transferase activity; transferase activity, transferring phosphorus-containing groups; kinase activity; nucleoside binding; purine nucleoside binding; adenyl ribonucleotide binding
Process: phosphorylation; phosphate metabolic process; protein amino acid phosphorylation; phosphorus metabolic process; cellular metabolic process; metabolic process

## References
PMID 15489334, PMID 16710414, PMID 19690332, PMID 18691976, PMID 18083107, PMID 17974005, PMID 17344846, PMID 9734811, PMID 12968034, PMID 12529400, PMID 12702766